Compound: Clopyralid
KEGG compound C18779
Also called: 3,6-Dichloro-2-pyridinecarboxylic acid

Properties
- Formula: C6H3Cl2NO2
- Exact mass: 190.9541
- Mol weight: 192.00

Classification
- Pesticides > Pesticides > Herbicides > Benzoic acid herbicides

Cross-references
- CAS: 1702-17-6
- PubChem: 124489453
- ChEBI: 62961
